(12S)-hydroperoxy-(5Z,8Z,10E,14Z)-eicosatetraenoate = (8S)-hydroxy-(11S,12S)-epoxy-(5Z,9E,14Z)-eicosatrienoate
Rhea reaction RHEA:50216

Left side:
- (12S)-hydroperoxy-(5Z,8Z,10E,14Z)-eicosatetraenoate [12(S)-HPETE(1−)]: CHEBI:57444; formula C20H31O4, charge -1; SMILES CCCCC/C=C\C[C@@H](/C=C/C=C\C/C=C\CCCC(=O)[O-])OO
Right side:
- (8S)-hydroxy-(11S,12S)-epoxy-(5Z,9E,14Z)-eicosatrienoate [(8S)-hepoxilin A3(1−)]: CHEBI:132129; formula C20H31O4, charge -1; SMILES CCCCC/C=C\C[C@@H]1O[C@H]1/C=C/[C@@H](O)C/C=C\CCCC(=O)[O-]
Reaction SMILES (left to right): CCCCC/C=C\C[C@@H](/C=C/C=C\C/C=C\CCCC(=O)[O-])OO>>[H][C@@]1(/C=C/[C@@H](O)C/C=C\CCCC(=O)[O-])O[C@@]1([H])C/C=C\CCCCC
Status: approved, chemically balanced.
Gene Ontology function: GO:0106255 hydroperoxy icosatetraenoate isomerase activity
Specific form of: a hydroperoxyeicosatetraenoate = a hydroxy-epoxy-eicosatetraenoate (RHEA:55560)

Enzymes curated in Swiss-Prot (7 proteins, 7 organisms):
- Rattus norvegicus (Rat): Alox15, Polyunsaturated fatty acid lipoxygenase ALOX15 (Q02759; physiological direction left-to-right; experimental; PMID:15123652)
- Bos taurus (Bovine): ALOX15, Polyunsaturated fatty acid lipoxygenase ALOX15 (P27479; physiological direction left-to-right; by similarity)
- Homo sapiens (Human): ALOX15, Polyunsaturated fatty acid lipoxygenase ALOX15 (P16050; physiological direction left-to-right; by similarity)
- Mus musculus (Mouse): Alox15, Polyunsaturated fatty acid lipoxygenase ALOX15 (P39654; physiological direction left-to-right; by similarity)
- Oryctolagus cuniculus (Rabbit): ALOX15, Polyunsaturated fatty acid lipoxygenase ALOX15 (P12530; physiological direction left-to-right; by similarity)
- Pongo abelii (Sumatran orangutan) (Pongo pygmaeus abelii): ALOX15, Polyunsaturated fatty acid lipoxygenase ALOX15 (Q5RBE8; physiological direction left-to-right; by similarity)
- Sus scrofa (Pig): ALOX15, Polyunsaturated fatty acid lipoxygenase ALOX15 (P16469; physiological direction left-to-right; by similarity)

Literature: PMID:17608719, PMID:15123652
